Catecholamines
Mus musculus, Comparative Toxicogenomics Database, MeSH D002395

Interactions in context:
- PPP1R1A gene mutant form affects the susceptibility to Catecholamines (PMID 20071777)
